MNXR191877: licomycin methyltransferase

Reaction: S-adenosyl-L-homocysteine (MNXM1102167) + lincomycin (MNXM1364517) + 2 H(+) (MNXM1) = N-demethyllincomycin (MNXM1106677) + S-adenosyl-L-methionine (MNXM1363767)
Mass and charge balanced.
EC numbers: 2.1.1.-

The same reaction in each source database:
- ModelSEED rxn23201 (licomycin methyltransferase; RXN-12852.c): S-Adenosyl-L-methionine + N-demethyllincomycin = S-Adenosyl-homocysteine + H+ + lincomycin A
